ASAP1-IT2 (Homo sapiens): relations recorded in Comparative Toxicogenomics Database
This database curates links between chemicals and genes. Its gene-to-gene pairs are inferred by rule, often only because both genes are linked to the same chemical, so the cited papers may not show a direct effect.

ASAP1-IT2 has its expression controlled by NOG [PMID 27188386].
ASAP1-IT2 is affected by Lactic Acid [PMID 30851411]; dorsomorphin [PMID 27188386]; methylmercury chloride [PMID 28001369]; sodium arsenite [PMID 34032870]; valproic acid [PMID 26272509, 27188386].